MNXR199730: reaction in the MetaNetX namespace

Reaction: CO2 (MNXM13) + acetoacetyl-[ACPI domain within CurA polyketide synthase] (MNXM1562671) + holo ACPL domain within [CurA pks] (MNXM1562827) = acetyl-ACPL domain within [CurA pks] (MNXM1562676) + malonyl-[ACPI domain within CurA polyketide synthase] (MNXM1562971) + H(+) (MNXM1)
Mass and charge balanced.

The same reaction in each source database:
- MetaCyc RXN-23037: acetyl-ACPL domain within [CurA pks] + malonyl-[ACPI domain within CurA polyketide synthase] + H+ => acetoacetyl-[ACPI domain within CurA polyketide synthase] + holo ACPL domain within [CurA pks] + CO2
